Curated chemical-gene interactions, Comparative Toxicogenomics Database
Organism: Homo sapiens

The compound results in increased expression of mRNA:
- CCND1, CDK2 (PMID 22552626)
- ESR1, FOS (PMID 26224478)

The compound results in increased activity of protein:
- CYP19A1 (PMID 27825933)

Interactions in context:
- [the compound binds to ESR1 protein] which results in increased activity of ALPL protein (PMID 12650720)
- [the compound co-treated with Resveratrol] results in decreased expression of CCND1 mRNA (PMID 22552626)
- [the compound co-treated with Resveratrol] results in decreased expression of CDK2 mRNA (PMID 22552626)
- TGFB3 protein inhibits the reaction [the compound results in increased expression of ESR1 mRNA] (PMID 26224478)
- TGFB3 protein inhibits the reaction [the compound results in increased expression of FOS mRNA] (PMID 26224478)

Effects on cell and tissue processes:
- the compound results in increased positive regulation of cell death, in Placenta, Cell Line, Tumor (PMID 27825933)
- the compound affects positive regulation of cell population proliferation, in Ovary, Cell Line, Tumor (PMID 23810794)
- Resveratrol inhibits the reaction [the compound affects positive regulation of cell population proliferation], in Ovary, Cell Line, Tumor (PMID 23810794)

Compound: octylphenol (MeSH C474055)
